Herrgård2008_MetabolicNetwork_Yeast (BioModels MODEL0072364382): Other
Organism: Saccharomyces cerevisiae
14 reactions.

1. ADP-ribose 2,3-cyclic phosphodiesterase (4), EC 3.1.4.37
   2',3'-Cyclic AMP + H+ + H2O ⇌ Adenosine 2'-phosphate  (cytoplasm)
   Evidence: PMID 10734185

2. 2-deoxyglucose-6-phosphatase (7), EC 3.1.3.68
   2-Deoxy-D-glucose 6-phosphate + H2O ⇌ 2-Deoxy-D-glucose + Phosphate  (cytoplasm)
   Evidence: PMID 10960096

3. 2-deoxyglucose-6-phosphatase (1321), EC 3.1.3.68
   2-Deoxy-D-glucose 6-phosphate + H2O ⇌ 2-Deoxy-D-glucose + Phosphate  (cytoplasm)
   Evidence: PMID 10960096

4. trans-aconitate 3-methyltransferase (107)
   trans-Aconitate + S-Adenosyl-L-methionine ⇌ E-3-carboxyl-2-pentenedioate 5-methyl ester + S-Adenosyl-L-homocysteine  (cytoplasm)
   Evidence: PMID 15147181

5. HCO3 equilibration reaction (724)
   CO2 + H2O ⇌ H+ + Bicarbonate  (cytoplasm)

6. HCO3 equilibration reaction (725)
   CO2 + H2O ⇌ H+ + Bicarbonate  (mitochondrion)

7. HCO3 equilibrium reaction, nuclear (726)
   CO2 + H2O ⇌ H+ + Bicarbonate  (nucleus)

8. hydrogen peroxide reductase (thioredoxin) (1213), EC 1.11.1.15
   Hydrogen peroxide + Reduced thioredoxin ⇌ 2 H2O + Oxidized thioredoxin  (cytoplasm)
   Evidence: PMID 15210711

9. hydrogen peroxide reductase (thioredoxin) (1728), EC 1.11.1.15
   Hydrogen peroxide + Reduced thioredoxin ⇌ 2 H2O + Oxidized thioredoxin  (cytoplasm)
   Evidence: PMID 15210711

10. hydrogen peroxide reductase (thioredoxin), mitochondrial (1214), EC 1.11.1.15
   Hydrogen peroxide + Reduced thioredoxin ⇌ 2 H2O + Oxidized thioredoxin  (mitochondrion)
   Evidence: PMID 10821871

11. Thioredoxin, nuclear (1215), EC 1.11.1.15
   Hydrogen peroxide + Reduced thioredoxin ⇌ 2 H2O + Oxidized thioredoxin  (nucleus)
   Evidence: PMID 12730197

12. Thioredoxin, nuclear (1729), EC 1.11.1.15
   Hydrogen peroxide + Reduced thioredoxin ⇌ 2 H2O + Oxidized thioredoxin  (nucleus)
   Evidence: PMID 12730197

13. hydrogen peroxide reductase (thioredoxin), peroxisomal (1216), EC 1.11.1.15
   Hydrogen peroxide + Reduced thioredoxin ⇌ 2 H2O + Oxidized thioredoxin  (peroxisome)
   Evidence: PMID 14640681

14. hydrogen peroxide reductase (thioredoxin), peroxisomal (1730), EC 1.11.1.15
   Hydrogen peroxide + Reduced thioredoxin ⇌ 2 H2O + Oxidized thioredoxin  (peroxisome)
   Evidence: PMID 14640681